BioModels BIOMD0000000836: Radosavljevic2009_BioterroristAttack_PanicProtection_1

Organism: Homo sapiens
Publication: PMID 19423234
Annotated as: GO:0042596, EFO:0004262

This model is from the article:
Epidemics of panic during a bioterrorist attack--a mathematical model.
Radosavljevic V, Radunovic D, Belojevic G. Med Hypotheses 2009 Sep;73(3):342-6 19423234 ,
Abstract:
A bioterrorist attacks usually cause epidemics of panic in a targeted population. We have presented epidemiologic aspect of this phenomenon as a three-component model--host, information on an attack and social network. We have proposed a mathematical model of panic and counter-measures as the function of time in a population exposed to a bioterrorist attack. The model comprises ordinary differential equations and graphically presented combinations of the equations parameters. Clinically, we have presented a model through a sequence of psychic conditions and disorders initiated by an act of bioterrorism. This model might be helpful for an attacked community to timely and properly apply counter-measures and to minimize human mental suffering during a bioterrorist attack.

Compartments: compartment (size 1)

Species
- panic_intensity: symbol S; initial 0.1; fixed
- protection+prevention_intensity: symbol P; initial 0.1; fixed

Rules and equations
- d(S)/dt = (alpha * (1 - S / C) - beta * P) * S
- d(P)/dt = (-gamma + delta * S) * P

Parameters
alpha = 6; beta = 2.8; gamma = 0; delta = 1; C (whole_population) = 10